Curated chemical-gene interactions, Comparative Toxicogenomics Database
Organism: Homo sapiens

The compound results in increased cleavage of protein:
- IL18, IL1B (PMID 17429439)

The compound results in increased expression of protein:
- IL1B, IL4 (PMID 18854230)

Interactions in context:
- CASP1 protein promotes the reaction [the compound results in increased cleavage of IL18 protein] (PMID 17429439)
- CASP1 protein promotes the reaction [the compound results in increased cleavage of IL1B protein] (PMID 17429439)
- 4-cyano-4-(2,3-dihydro-8-methoxy-1,4-benzodioxin-5-yl)cyclohexanecarboxylic acid inhibits the reaction [the compound results in increased expression of IL1B protein] (PMID 18854230)
- 4-cyano-4-(2,3-dihydro-8-methoxy-1,4-benzodioxin-5-yl)cyclohexanecarboxylic acid inhibits the reaction [the compound results in increased expression of IL4 protein] (PMID 18854230)

Compound: Picryl Chloride (MeSH D010853)
